A biochemical reaction

Equation:
UDP-D-xylose + Cyanidin 3-O-galactoside <=> UDP + Cyanidin 3-O-(beta-D-xylosyl-(1->2)-beta-D-galactoside)

Compounds:
* UDP (C00015, C9H14N2O12P2)
* UDP-D-xylose (C00190, C14H22N2O16P2)
* Cyanidin 3-O-galactoside (C08647, C21H21O11)
* Cyanidin 3-O-(beta-D-xylosyl-(1->2)-beta-D-galactoside) (C20468, C26H29O15)

Substrate-product pairs:
* UDP / UDP-D-xylose (RC00005)
* Cyanidin 3-O-galactoside / Cyanidin 3-O-(beta-D-xylosyl-(1->2)-beta-D-galactoside) (RC00049)

Name of this reaction: UDP-alpha-D-xylose:cyanidin-3-O-beta-D-galactoside 2''-O-xylosyltransferase
KEGG reaction R10257

Enzymes:
* cyanidin 3-O-galactoside 2''-O-xylosyltransferase (EC 2.4.2.50)

Cross-references:
* RHEA: 35438
